Reaction: L-idarate = 5-dehydro-4-deoxy-D-glucarate + H2O
Mass and charge balanced.
Compounds:
- L-idarate (MNXM1105753; chebi:21332), C6H8O8, charge -2, SMILES O=C([O-])[C@H](O)[C@@H](O)[C@H](O)[C@@H](O)C(=O)[O-]
- 5-dehydro-4-deoxy-D-glucarate (MNXM854; chebi:42819), C6H6O7, charge -2, SMILES O=C([O-])C(=O)C[C@H](O)[C@@H](O)C(=O)[O-]
- H2O (WATER; mnx:WATER), H2O, charge 0, SMILES [H]O[H]

The same reaction in each source database:
- SABIO-RK: L-Idarate = H2O + 5-Dehydro-4-deoxy-D-glucarate

Names: glucarate dehydratase
EC numbers: 4.2.1.40 (glucarate dehydratase)
Source identifiers: SABIO-RK 8031
MetaNetX MNXR133639
